C1b-C8x:*-*:C5a+C8y-C8y+C8y; C1b-C8y:*-C8y:C5a+C5a-C5a+C8y; C5a-C8y:*-*:C1b+C8y+O5a-C8y+C8y+O1a; C5a-C8y:S2a+*-*+C8y:C1b+O5a-C8x+O1a
KEGG reaction class RC02462 (atom-type changes at the reaction centre, the different atoms and the matched atoms)

Substrate-product pairs:
Nonaketamide tricyclic intermediate / Pretetramid

Reactions:
Nonaketamide tricyclic intermediate <=> Pretetramid (R09196)

Pathways:
Tetracycline biosynthesis (rn00253)
Biosynthesis of type II polyketide products (rn01057)
Metabolic pathways (rn01100)
Biosynthesis of secondary metabolites (rn01110)
